Proteogenomic integration reveals therapeutic targets in breast cancer xenografts
Proteogenomic integration reveals therapeutic targets in breast cancer xenografts. Kuan-lin Huang, et al. Nat Commun. 2017;8:14864. PMC5379071, F4

(a) Activation of the MAPK signalling pathway in WHIM9. (b) Activation of the Ras signalling pathway in WHIM12. (c) Activation of the NFκB pathway in WHIM17. (d) Activation of the NFκB pathway in WHIM46. Phosphorylation levels of each protein in the pathway relative to the cohort of 24 PDX models are shown by the colour scale of red (high) to blue (low). Proteins with no phosphorylation data are coloured in green.

Text mining of the figure suggests these Homo sapiens genes: MCOR, PAH, TRA
